Organism: Arabidopsis thaliana
Source: PlantGSEA

Genes (84):
PSI-P, APE2, AT3G46280, AT1G77940, AT1G64680, DUR3, ZKT, AT4G24330, AT1G18540, FKBP13, PnsB4, AT2G35605, ABCB2, AT4G16660, AT5G46230, AT3G02190, AT1G77060, FUG1, AT5G08650, AT2G43030, AT4G34090, THI1, AT4G12490, PSAD-2, PDIL1-1,
GLU1, AT1G11860, AT1G67700, AT3G22060, NdhT, AT5G59850, PPL1, TTA2, AT2G41410, AT3G28940, J2, NBR1, AT3G55410, AT1G65230, AT3G60690, LHCA4, POR C, LHCB4.1, CA2, GR-RBP2, ROC7, AT4G30600, AAC2, AT1G71480, PSAH2,
UTR1, PTAC16, Tic62, PLAT1, AT5G46420, NdhN, AT2G33255, RPT3, PSBTN, TLP18.3, AT5G06980, FADA, AT1G67920, AT2G47610, AT5G48760, AT1G77090, PDE334, AT1G14345, AT2G21860, AT5G11560, IRE1A, AT1G75460, AT5G39580, CRK18, CRK20,
EMB3003, AT1G08360, PMDH2, AT3G11510, DRT112, mtLPD2, RPS13A, AT3G53430, AT1G52220

Gene set: ATIAS_PATHOGEN_NETWORK_CLUSTER_7
Enriched GO terms:plastid; ribosome; cytosolic part from  Atias et al. BMC Syst Biol. 2009; 3: 86
Collection: other
